Pathway figure: Interplay between sex determination cascade and major signaling pathways during Drosophila eye development: perspectives for future research
Paper: Interplay between sex determination cascade and major signaling pathways during Drosophila eye development: perspectives for future research. Svetlana Surkova, et al. Dev Biol. ;476:41-52. PMC8172476, F3
Text mining of the figure suggests these Drosophila melanogaster genes: hh, ptc, ci, fu, smo, Sxl, dpp

Caption: Sxl is integrated into the Hh signaling pathway. The Hh pathway scheme is modified from . It shows the branch leading to the formation of the transcriptional activator Ci155 upon Hh binding to its receptor Ptc. Hh signaling promotes the Sxl entry into the nucleus. Sxl upregulates both Ci155 and its target Dpp, as well as Dpp targets pMad and Sal ().
